Reaction: ATP:cellobiose 6-phosphotransferase
KEGG reaction R01441

Equation
ATP + Cellobiose <=> ADP + 6-Phospho-beta-D-glucosyl-(1,4)-D-glucose

Compounds
* ATP (C00002, C10H16N5O13P3)
* ADP (C00008, C10H15N5O10P2)
* Cellobiose (C00185, C12H22O11)
* 6-Phospho-beta-D-glucosyl-(1,4)-D-glucose (C04534, C12H23O14P)

Substrate-product pairs
* ATP / ADP (RC00002)
* Cellobiose / 6-Phospho-beta-D-glucosyl-(1,4)-D-glucose (RC00017)

Enzymes
* beta-glucoside kinase (EC 2.7.1.85)

Comment
* Same as: R06176

Cross-references
* RHEA: 21947
